2-Acetylaminofluorene
Oncorhynchus mykiss, Comparative Toxicogenomics Database, MeSH D015073

2-Acetylaminofluorene affects the activity of protein:
- ABCG2A (PMID 27475308)
